Organism: Xanthomonas campestris pv. campestris

Member: UDP-glucose:undecaprenyl-phosphate glucose-1-phosphate transferase, gene gumD, UniProt Q56770, EC 2.7.8.31
  di-trans,octa-cis-undecaprenyl phosphate + UDP-alpha-D-glucose = alpha-D-glucosyl di-trans,octa-cis-undecaprenyl diphosphate + UMP [RHEA:28126]
  Location: Cell inner membrane; Multi-pass membrane protein
  Evidence for the pathway: experimental (PMID:9537354)
Member: GDP-mannose:glycolipid 4-beta-D-mannosyltransferase, gene gumI, UniProt Q56775, EC 2.4.1.251
  beta-D-GlcA-(1->2)-alpha-D-Man-(1->3)-beta-D-Glc-(1->4)-alpha-D-Glc-di-trans,octa-cis-undecaprenyl diphosphate + GDP-alpha-D-mannose = beta-D-Man-(1->4)-beta-D-GlcA-(1->2)-alpha-D-Man-(1->3)-beta-D-Glc-(1->4)-alpha-D-Glc-di-trans,octa-cis-undecaprenyl diphosphate + GDP + H(+) [RHEA:28306] PMID:21367879
  Location: Cell inner membrane
  Evidence for the pathway: experimental (PMID:21367879)
Member: UDP-glucuronate:glycolipid 2-beta-glucuronosyltransferase, gene gumK, UniProt Q8GCH2, EC 2.4.1.264
  alpha-D-Man-(1->3)-beta-D-Glc-(1->4)-alpha-D-Glc-1-di-trans,octa-cis-undecaprenyl diphosphate + UDP-alpha-D-glucuronate = beta-D-GlcA-(1->2)-alpha-D-Man-(1->3)-beta-D-Glc-(1->4)-alpha-D-Glc-di-trans,octa-cis-undecaprenyl diphosphate + UDP + H(+) [RHEA:30631] PMID:14736729, PMID:18596046
  Location: Cell inner membrane; Peripheral membrane protein; Cytoplasmic side
  Function: Catalyzes the transfer of a glucuronic acid (GlcA) residue from UDP-glucuronate to mannose-alpha-1,3-glucose-beta-1,4-glucose-P-P-polyisoprenyl to form the lipid-linked tetrasaccharide GlcA-Man-Glc(2)-PP-Pol, with a glucuronic acid-beta-mannose linkage. Is involved in the biosynthesis of the exopolysaccharide xanthan, since it catalyzes the fourth glycosylation step in the assembly of the pentasaccharide-P-P-polyisoprenyl repeating unit of xanthan. Is unable to use the trisaccharide acceptor freed from the pyrophosphate lipid moiety. Does not show specificity for the lipidic portion of the acceptor. Shows diminished activity when tested with 6-O-acetyl-mannose-alpha-1,3-glucose-beta-1,4-glucose-P-P-polyisoprenyl, a putative intermediate in the synthesis of xanthan; this could indicate that acetylation of the internal mannose takes place after the formation of the GumK product.
  Evidence for the pathway: experimental (PMID:14736729)

Pathway: xanthan biosynthesis (glycan biosynthesis) in Xanthomonas campestris pv. campestris.
